A glycan

[Properties]
* Mass: 771.7 (Ser/Thr)
* Composition: (Gal)1 (GalNAc)2 (GlcNAc)1 (Ser/Thr)1

This glycan is (Gal)1 (GalNAc)2 (GlcNAc)1 (Ser/Thr)1.
KEGG glycan G13023

[Cross-references]
* GlyTouCan: G01707KB
* JCGGDB: JCGG-STR016144
